Curated chemical-gene interactions, Comparative Toxicogenomics Database
Organism: Homo sapiens

The compound results in increased expression of mRNA:
- IL6 (PMID 14532843)

Interactions in context:
- AR protein affects the reaction [Dihydrotestosterone inhibits the reaction [the compound results in increased expression of IL6 mRNA]] (PMID 14532843)
- bicalutamide inhibits the reaction [Dihydrotestosterone inhibits the reaction [the compound results in increased expression of IL6 mRNA]] (PMID 14532843)
- Dihydrotestosterone inhibits the reaction [the compound results in increased expression of IL6 mRNA] (PMID 14532843)
- hydroxyflutamide inhibits the reaction [Dihydrotestosterone inhibits the reaction [the compound results in increased expression of IL6 mRNA]] (PMID 14532843)

Compound: BCG Vaccine (MeSH D001500)
